# GTP
Type: small molecule
Organism: Homo sapiens
Identifier: CHEBI:15996

Targets:
- GTP (small molecule) is a component of EEF1A:GTP:aa-tRNA (complex). PMID 8722040
- GTP (small molecule) is a component of Ternary_GTP_eIF2_tRNA_complex (complex). PMID 32955564
- GTP (small molecule) is a component of Translation release factor ERF1-ERF3 (complex). PMID 29735640
- GTP (small molecule) up-regulates GNAI1 by chemical activation. PMID 12040175
- GTP (small molecule) up-regulates GNAS by chemical activation. PMID 17095603